Candidate Homo sapiens genes, from OCR of the figure and alias matching: BMP6, HAMP, BMPER

Caption: Crosstalk between endothelial cells and hepatocytes in iron regulation. Liver sinusoidal endothelial cells (LSECs) recognize surrounding ferric iron or heme and moderately deliver iron signaling to hepatocytes by modifying BMP6 and BMPER secretion. BMP6 can bind to ALK2/3 on hepatocytes to activate the downstream SMAD–hepcidin pathway. ALK, ALK receptor tyrosine kinase; BMP6, Bone morphogenetic protein 6; BMPER, BMP-binding endothelial regulator; SMAD, small mothers against decapentaplegic homolog.
Paper: Bone morphogenetic protein 6–mediated crosstalk between endothelial cells and hepatocytes recapitulates the iron-sensing pathway in vitro. Shijin Wang, et al. J Biol Chem. 2021 Dec;297(6):101378. PMC8637636, F6
Pathway figure: Bone morphogenetic protein 6–mediated crosstalk between endothelial cells and hepatocytes recapitulates the iron-sensing pathway in vitro
